# C1b-C1y:O2b+*+*-*+C1y+C1z:C2b-C2y; C2b-C1y:*-C1y:C1b+C2c-C1x+C1z; C2b-C1y:*-C2y:C1b+C2c-C1x+C1y; C2b-C2y:*-C1y:C1b+C2c-C1y+C2y; C2c-C1y:*-*:C1a+C1b+C2b-C1a+C1x+C1y; C2c-C1z:*-C1y:C1a+C1a+C2b-C1a+C1a+C1y
KEGG reaction class RC02576 (atom-type changes at the reaction centre, the different atoms and the matched atoms)

Substrate-product pairs
trans,trans-Farnesyl diphosphate / (-)-alpha-Gurjunene

Reactions
trans,trans-Farnesyl diphosphate <=> (-)-alpha-Gurjunene + Diphosphate (R09606)
